Organism: Homo sapiens
Source: TCDB, family

Members (12):
- SLCO1A2, SLCO1B1, SLCO1B3, SLCO1B7, SLCO1C1, SLCO2A1, SLCO2B1, SLCO3A1, SLCO4A1, SLCO4C1, SLCO5A1, SLCO6A1

Category: Organo Anion Transporter (OAT)